Type: peptide

Targets:
CCR2 [CCR2] (antagonist; pIC50 6.2; human; PMID 15207250)
CCR3 [CCR3] (agonist, full agonist, selective; pIC50 8.0-9.4; human; PMID 15207250, 16339911)

Ligand: CCL24